Candidate Homo sapiens genes, from OCR of the figure and alias matching: RHOA, SRC, ZEB1, MMP9

Caption: Hic-5-mediated signaling pathways for tumor progression. Hic-5 can mediate a lot of signaling pathways including the positive feedback Traf4/ Pyk2-NADPH oxidase-ROS-JNK signal cascade, regulating the expression of epithelial–mesenchymal transition-related genes (left panel). Hydrogen peroxide-inducible clone-5 can also trigger MEK-ERK, Rac1-p38, or RhoA/ ROCK-Src pathway for cell migration and invasion (middle panel) and upregulating survivin for anti-apoptosis (right panel)
Paper: The role of hydrogen peroxide-inducible clone-5 in tumor progression. Wen-Sheng Wu. Tzu Chi Med J. 2020 Jan-Mar;32(1):1-4. PMC7015009, F1
Pathway figure: Hic-5-mediated signaling pathways for tumor progression
